MNXR108419: isopiperitenone delta8-delta4-isomerase

Reaction: piperitenone = (+)-isopiperitenone
Mass and charge balanced.
EC numbers: 5.3.3.11 (isopiperitenone Delta-isomerase)

The same reaction in each source database:
- KEGG R03782 (isopiperitenone delta8-delta4-isomerase): Isopiperitenone <=> Piperitenone
- ModelSEED rxn02684 (Isopiperitenone delta8-delta4-isomerase; R03782): Isopiperitenone = Piperitenone
